1-(5Z,8Z,11Z,14Z-eicosatetraenoyl)-sn-glycerol + ATP = 1-(5Z,8Z,11Z,14Z-eicosatetraenoyl)-sn-glycero-3-phosphate + ADP + H(+)
Rhea reaction RHEA:43328

Left side:
- 1-(5Z,8Z,11Z,14Z-eicosatetraenoyl)-sn-glycerol [1-arachidonoyl-sn-glycerol]: CHEBI:34071; formula C23H38O4, charge 0; SMILES CCCCC/C=C\C/C=C\C/C=C\C/C=C\CCCC(=O)OC[C@@H](O)CO
- ATP [ATP(4−)]: CHEBI:30616; formula C10H12N5O13P3, charge -4; SMILES Nc1ncnc2c1ncn2[C@@H]1O[C@H](COP(=O)([O-])OP(=O)([O-])OP(=O)([O-])[O-])[C@@H](O)[C@H]1O
Right side:
- 1-(5Z,8Z,11Z,14Z-eicosatetraenoyl)-sn-glycero-3-phosphate [1-arachidonoyl-sn-glycerol 3-phosphate(2−)]: CHEBI:74938; formula C23H37O7P, charge -2; SMILES CCCCC/C=C\C/C=C\C/C=C\C/C=C\CCCC(=O)OC[C@@H](O)COP(=O)([O-])[O-]
- ADP [ADP(3−)]: CHEBI:456216; formula C10H12N5O10P2, charge -3; SMILES Nc1ncnc2c1ncn2[C@@H]1O[C@H](COP(=O)([O-])OP(=O)([O-])[O-])[C@@H](O)[C@H]1O
- H(+) [hydron]: CHEBI:15378; formula H, charge 1; SMILES [H+]
Reaction SMILES (left to right): CCCCC/C=C\C/C=C\C/C=C\C/C=C\CCCC(=O)OC[C@@H](O)CO.NC1=NC=NC2=C1N=CN2[C@@H]1O[C@H](COP(=O)([O-])OP(=O)([O-])OP(=O)([O-])[O-])[C@@H](O)[C@H]1O>>CCCCC/C=C\C/C=C\C/C=C\C/C=C\CCCC(=O)OC[C@@H](O)COP(=O)([O-])[O-].NC1=NC=NC2=C1N=CN2[C@@H]1O[C@H](COP(=O)([O-])OP(=O)([O-])[O-])[C@@H](O)[C@H]1O.[H+]
Status: approved, chemically balanced.
Gene Ontology function: GO:0047620 acylglycerol kinase activity
Specific form of: a 1-acyl-sn-glycerol + ATP = a 1-acyl-sn-glycero-3-phosphate + ADP + H(+) (RHEA:33747)

Enzymes curated in Swiss-Prot (5 proteins, 5 organisms):
- Mus musculus (Mouse): Agk, Acylglycerol kinase, mitochondrial (Q9ESW4; physiological direction left-to-right; experimental; PMID:15252046)
- Danio rerio (Zebrafish) (Brachydanio rerio): agk, Acylglycerol kinase, mitochondrial (Q7ZW00; physiological direction left-to-right; by similarity)
- Homo sapiens (Human): AGK, Acylglycerol kinase, mitochondrial (Q53H12; physiological direction left-to-right; by similarity)
- Pongo abelii (Sumatran orangutan) (Pongo pygmaeus abelii): AGK, Acylglycerol kinase, mitochondrial (Q5RED7; physiological direction left-to-right; by similarity)
- Xenopus laevis (African clawed frog): agk, Acylglycerol kinase, mitochondrial (Q7ZYJ3; physiological direction left-to-right; by similarity)

Literature: PMID:15252046
